Organism: Acidiphilium cryptum (strain JF-5)

Member: Cyclic pyranopterin monophosphate synthase, gene moaC (Acry_1231), UniProt A5FXW0, EC 4.6.1.17
  (8S)-3',8-cyclo-7,8-dihydroguanosine 5'-triphosphate = cyclic pyranopterin phosphate + diphosphate [RHEA:49580]
  Function: Catalyzes the conversion of (8S)-3',8-cyclo-7,8-dihydroguanosine 5'-triphosphate to cyclic pyranopterin monophosphate (cPMP).
  Evidence for the pathway: by sequence model

Pathway: molybdopterin biosynthesis (cofactor biosynthesis) in Acidiphilium cryptum (strain JF-5).
